CCNL2 (cyclin L2)
Signalling relations curated in SPIKE. Organism: Homo sapiens.

Interacts with: SRSF2 (IP) [PMID 16713569]; RNPS1 (Y2H) [PMID 17145710]